XMP biosynthesis via salvage pathway in Acinetobacter baumannii (strain ATCC 17978 / DSM 105126 / CIP 53.77 / LMG 1025 / NCDC KC755 / 5377)

Class: Purine metabolism

Sub-pathway: XMP from xanthine
Step 1 of 1: Xanthine phosphoribosyltransferase, gene xpt (A1S_3035), UniProt A3M938, EC 2.4.2.22
  XMP + diphosphate = xanthine + 5-phospho-alpha-D-ribose 1-diphosphate [RHEA:10800]
  Location: Cytoplasm
  Function: Converts the preformed base xanthine, a product of nucleic acid breakdown, to xanthosine 5'-monophosphate (XMP), so it can be reused for RNA or DNA synthesis.
  Evidence for the pathway: by sequence model
